Common signaling pathways in inflammation and cancer including those regulating ARE-gene expression and mRNA stability
Post-transcriptional control during chronic inflammation and cancer: a focus on AU-rich elements. Khalid S. A. Khabar. Cell Mol Life Sci. 2010 Sep;67(17):2937-2955. PMC2921490, F2

Common signaling pathways in inflammation and cancer including those regulating ARE-gene expression and mRNA stability. Microbial stimuli, inflammatory and tumor inducers, and ARE-gene products themselves such as certain growth factors and pro-inflammatory cytokines trigger a number of signaling pathways. One of those is the p38 MAPK pathway that leads to phosphorylation and inactivation of the activity of the RNA decay-promoting proteins such as TTP and KSRP. This results in stabilization of ARE-mRNAs that are involved in chronic inflammation and cancer. The RNA-binding stabilizing protein, HuR, is able to compete with the RNA-binding proteins such as TTP and AUF1 for the same mRNA targets; however, it can also act independently on mRNA targets for promoting mRNA stabilization
